Curated chemical-gene interactions, Comparative Toxicogenomics Database
Organism: Mus musculus

Effects on cell and tissue processes:
- the compound inhibits the reaction [decamethrin results in increased monoatomic ion transport], in Nervous System, Cell Line, Tumor (PMID 2167745)

Compound: QX-314 (MeSH C012647)
